Pathway figure: Simplified representation of the main molecular and cellular pathways involved in the development, regeneration, and maintenance of a muscle cell
Paper: The Role of Polyphenols in Regulating Skeletal Muscle Development and Homeostasis: Molecular Mechanisms and Potential Medical Applications. Roberto Mattioli, et al. Mol Nutr Food Res. 2026 Apr 25;70(NA). PMC13109671, F3
Text mining of the figure suggests these Homo sapiens genes: IGF1, IGF1R, LRP6, LRP5, MTOR, APC, CTNNB1, SIRT1, LATS2, LATS1, TEAD1, TEAD4, TEAD2, TEAD3

Caption: Simplified representation of the main molecular and cellular pathways involved in the development, regeneration, and maintenance of a muscle cell. (1) AMPK phosphorylates PGC1α, which, once in the nucleus, can be deacetylated by SIRT1. (2) Akt inhibits the dephosphorylation of FoxO. Dephosphorylated FoxO enters the nucleus where it can be deacetylated by SIRT1. (3) In the absence of a Wnt signal, β‐catenin is degraded via the proteasome by the APC/Axin/GSK3β complex. When Wnt binds to the Frizzled and LRP5/6 receptors, the protein Dvl (Disheveled) is activated. Dvl inhibits the APC/Axin/GSK3β complex, preventing the degradation of β‐catenin. This allows β‐catenin to accumulate in the cytoplasm and then translocate into the nucleus, where it activates transcription of target genes. (4) Actin filaments indicate strong mechanical tension and cell adhesion. Actin accumulation can inhibit the activity of LATS1/2, promoting the activation of YAP/TAZ. LATS1/2 (Large Tumor Suppressor Kinases) are key kinases in the Hippo pathway. When activated, they phosphorylate YAP/TAZ, causing their retention in the cytoplasm and degradation via the proteasome. If not phosphorylated by LATS1/2, YAP/TAZ translocate into the nucleus, bind to cofactors such as TEAD, and activate genes involved in proliferation, survival, and regeneration
